Organism: Homo sapiens

Ligands in cell-cell communication lists:
Aldosterone: listed by MetaLinksDB; metabolite inhibition; score 815
Paclitaxel: listed by MetaLinksDB; metabolite activation; score 938

Receptor: SLC12A2
Protein name: Solute carrier family 12 member 2